Metals, Heavy
Myodes glareolus, Comparative Toxicogenomics Database, MeSH D019216

Metals, Heavy results in increased expression of mRNA:
- MT1, MT2 (PMID 17328220)
